Reaction catalysed:
- alpha-D-ribose 1,5-bisphosphate = D-ribulose 1,5-bisphosphate
Rhea reactions: alpha-D-ribose 1,5-bisphosphate = D-ribulose 1,5-bisphosphate (RHEA:32243)

Swiss-Prot proteins (8 in 8 organisms):
- Archaeoglobus fulgidus (strain ATCC 49558 / DSM 4304 / JCM 9628 / NBRC 100126 / VC-16): AF_2037 (O28242)
- Haloferax volcanii (strain ATCC 29605 / DSM 3757 / JCM 8879 / NBRC 14742 / NCIMB 2012 / VKM B-1768 / DS2) (Halobacterium volcanii): HVO_0966 (D4GV73)
- Haloterrigena turkmenica (strain ATCC 51198 / DSM 5511 / JCM 9101 / NCIMB 13204 / VKM B-1734 / 4k) (Halococcus turkmenicus): Htur_0571 (D2RW80)
- Methanocaldococcus jannaschii (strain ATCC 43067 / DSM 2661 / JAL-1 / JCM 10045 / NBRC 100440) (Methanococcus jannaschii): MJ0122 (Q57586)
- Pyrococcus abyssi (strain GE5 / Orsay): PYRAB01930 (Q9V281)
- Pyrococcus furiosus (strain ATCC 43587 / DSM 3638 / JCM 8422 / Vc1): PF0122 (Q8U4G6)
- Pyrococcus horikoshii (strain ATCC 700860 / DSM 12428 / JCM 9974 / NBRC 100139 / OT-3): PH0208 (O57947)
- Thermococcus kodakarensis (strain ATCC BAA-918 / JCM 12380 / KOD1) (Pyrococcus kodakaraensis (strain KOD1)): TK0185 (Q5JFM9)

This is EC 5.3.1.29, ribose-1,5-bisphosphate isomerase.
Other names: ribulose 1,5-bisphosphate synthase; RuBP synthase
Class: Isomerases (EC 5.-.-.-) > Intramolecular oxidoreductases (EC 5.3.-.-) > Interconverting aldoses and ketoses (EC 5.3.1.-)
Comments:
- This archaeal enzyme is involved in AMP metabolism and CO2 fixation through type III RubisCO enzymes.
- The enzyme is activated by cAMP.
- Formerly EC 5.3.1.n2.
